Caption: Directed network of gene transfer for the Glycolysis/Gluconeogenesis metabolic pathway. KEGG Glycolysis/Gluconeogenesis metabolic pathway and directed LGT for the Denmark (DK), Australia (AU) and United States (USA) EBPR communities. Dashed boxes indicate LGT, with solid symbols indicating LGT predicted within a community, and hollow symbols indicating enzymes not inferred to be present in a community. EC numbers in gray correspond to enzymes not found in any community. See Additional file for taxonomic abbreviation guide
Paper: Transfer of energy pathway genes in microbial enhanced biological phosphorus removal communities. Dennis H.-J. Wong, et al. BMC Genomics. 2015;16(1):526. PMC4502571, F2
Pathway figure: Directed network of gene transfer for the Glycolysis/Gluconeogenesis metabolic pathway
